Protein: SAMHD1 (SAM and HD domain containing deoxynucleoside triphosphate triphosphohydrolase 1)
Organism: Homo sapiens
Source: PhosphoSitePlus regulatory sites
Protein type: EC 3.1.4.-
UniProt: Q9Y3Z3

Modified sites with a known effect (6):
- K354 acetylation: LRICARDkEVGNLYD | function: acetylation; intracellular localization | process: DNA repair, inhibited | note: deacetylation promotes genome stability;  K354 deacetylation facilitates SAMHD1 localization to DSBs and SAMHD1 residues 300?465; K354 deacetylation by SIRT1 promotes HR and DNA end resection | PMID 36344525
- K405 acetylation: EITGAGGkKYRISTA | function: enzymatic activity, induced | process: cell cycle regulation; cell growth, induced | PMID 28978134
- K421 ubiquitylation: DDMEAYTkLTDNIFL | function: protein stabilization | process: apoptosis, altered | note: modulates cell survival and apoptosis under genotoxic insults; USP7 significantly reduced the survival rate  in cisplatin and doxorubicin concentration-dependent manner | PMID 37081042
- T592 phosphorylation: DVIAPLItPQKKEWN | function: molecular association, regulation; intracellular localization; enzymatic activity, inhibited; protein conformation; enzymatic activity, induced | process: cell cycle regulation; cell growth, inhibited | protein binding: SAMHD1 (disrupted) | other binding: DNA (induced) | PMID 28956603; 34321470; 34379507; 34513928; 35801923; 37127613; 37800914
- K595 sumoylation: APLITPQkKEWNDST | function: enzymatic activity, induced | note: SUMOylation of K595 is required for SAMHD1 to be antivirally active. | PMID 34321470
- K622 ubiquitylation: KSRVQLFkDDPM___ | function: protein degradation | PMID 31797533
